Reticulons and associated proteins
Class: protein

Members:
reticulon 4: RTN4 (reticulon 4)
leucine rich repeat and Ig domain containing 1: LINGO1 (leucine rich repeat and Ig domain containing 1)